EC 1.1.1.42: isocitrate dehydrogenase (NADP+) (BRENDA) (part 7 of 11)
Reaction: isocitrate + NADP+ = 2-oxoglutarate + CO2 + NADPH + H+

Protein in Chlorobium limicola: green sulfur bacterium, strain M1 [Kanao 2002]; formerly Chlorobium thiosulfatophilum, strain L [Lebedeva 2002]
Natural substrates and products in Chlorobium limicola: isocitrate + NADP+ <=> 2-oxoglutarate + CO2 + NADPH + H+ (carbon dioxide-fixing enzyme in the reductive tricarboxylic acid cycle, preference for carboxylation reaction direction) [Kanao 2002]; isocitrate + NADP+ <=> 2-oxoglutarate + CO2 + NADPH + H+ (metabolic regulation, involved in the tricarboxylic acid cycle) [Lebedeva 2002]
Substrates and products in Chlorobium limicola: isocitrate + NADP+ <=> 2-oxoglutarate + CO2 + NADPH + H+ [Kanao 2002, Lebedeva 2002]; 2-oxoglutarate + CO2 + NADPH <=> isocitrate + NADP+ [Lebedeva 2002]
Cofactors in Chlorobium limicola: no activity with NADH [Kanao 2002]; NADP+ [Kanao 2002, Lebedeva 2002]; NADPH [Kanao 2002, Lebedeva 2002]
Metals and ions in Chlorobium limicola: Mg2+ (divalent cation is required, optimal activity at 40 mM in the forward reaction, and at 250 mM in the reverse reaction) [Lebedeva 2002]; Mn2+ (divalent cation is required, optimal activity at 10 mM in the forward reaction, and at 50 mM in the reverse reaction) [Lebedeva 2002]
Inhibitors (-) in Chlorobium limicola: no inhibition of carboxylation by citrate, pyruvate, succinate, fumarate, malate, glyoxylate, ATP, and ADP [Kanao 2002]; oxaloacetate (competitive, inhibits the reverse reaction, over 50% inhibition at 1 mM, synergistically with glyoxylate) [Kanao 2002]; 2-oxoglutarate (50% inhibition of the forward reaction at 1.5 mM, 99% inhibition at 15 mM) [Lebedeva 2002]; isocitrate (50% inhibition of the reverse reaction at 0.1 mM, 97% inhibition at 1.2 mM) [Lebedeva 2002]; no inhibition by glyoxylate [Lebedeva 2002]; NADP+ (37% inhibition of the reverse reaction at 4.0 mM) [Lebedeva 2002]; NADPH (42% inhibition of the forward reaction at 0.5 mM) [Lebedeva 2002]; NaHCO3 (28% inhibition of the forward reaction at 10 mM) [Lebedeva 2002]; oxaloacetate (18.6% inhibition at 2.5 mM) [Lebedeva 2002]
Ki in Chlorobium limicola: 0.35 mM for oxaloacetate (recombinant enzyme, pH 7.0) [Kanao 2002]
KM in Chlorobium limicola: 0.027 mM for NADP+ (recombinant enyme, pH 9.0) [Kanao 2002]; 0.045 mM for isocitrate (recombinant enyme, pH 9.0) [Kanao 2002]; 1.1 mM for 2-oxoglutarate (recombinant enyme, pH 7.0) [Kanao 2002]; 1.3 mM for CO2 (recombinant enyme, pH 7.0) [Kanao 2002]; 0.001 mM for isocitrate (pH 8.0, forward reaction) [Lebedeva 2002]; 0.007 mM for NADP+ (pH 8.0, forward reaction) [Lebedeva 2002]; 0.01 mM for NADPH (pH 6.5, reverse reaction) [Lebedeva 2002]; 0.304 mM for 2-oxoglutarate (pH 6.5, reverse reaction) [Lebedeva 2002]; 11.68 mM for CO2 (pH 6.5, reverse reaction) [Lebedeva 2002]
Specific activity in Chlorobium limicola: 36 µmol/min/mg (purified recombinant enzyme) [Kanao 2002]; 0.04 µmol/min/mg (purified enzyme, reverse reaction) [Lebedeva 2002]; 0.28 µmol/min/mg (purified enzyme, forward reaction) [Lebedeva 2002]
Localisation in Chlorobium limicola: cytosol [Lebedeva 2002]
Subunits in Chlorobium limicola: monomer (1 * 80000) [Kanao 2002]
Molecular weight in Chlorobium limicola: 80000 Da (native PAGE) [Kanao 2002]; 81000 Da (gel filtration) [Kanao 2002]; 64400 Da (gel filtration) [Lebedeva 2002]
pH optimum in Chlorobium limicola: 7 (reverse reaction) [Kanao 2002]; 9 (forward reaction) [Kanao 2002]; 6.7 (reverse reaction) [Lebedeva 2002]; 8.1 (forward reaction) [Lebedeva 2002]
pI in Chlorobium limicola: 6 (isoelectric focusing) [Lebedeva 2002]
Thermal stability in Chlorobium limicola: 50 °C (5 min, complete loss of activity) [Lebedeva 2002]
Storage in Chlorobium limicola: -18°C, purified enzyme, 50% glycerol, stable for at least 1.5-2 months [Lebedeva 2002]
Cloning in Chlorobium limicola: construction of a genomic cDNA library, gene Cl-idh, DNA sequence determination and analysis, expression in Escherichia coli strain BL21(DE3) [Kanao 2002]
Purification in Chlorobium limicola: recombinant enzyme from Escherichia coli by ion exchange and gel filtration to homogeneity, 1.84fold [Kanao 2002]; 41fold by ultracentrifugation, ammonium sulfate fractionation, gel filtration and ion exchange chromatography, and desalting [Lebedeva 2002]
Names used in Chlorobium limicola: isocitrate dehydrogenase [Kanao 2002, Lebedeva 2002]; NADP-dependent IDH [Kanao 2002]; ICDH [Lebedeva 2002]

Protein in Yarrowia lipolytica: citrate-overproducing yeast [Morgunov 2004]; YALI0_F04095g (Q6C2Y4) [Yovkova 2014, Li 2013]
Natural substrates and products in Yarrowia lipolytica: isocitrate + NADP+ <=> 2-oxoglutarate + CO2 + NADPH + H+ [Li 2013]
Substrates and products in Yarrowia lipolytica: isocitrate + NADP+ -> 2-oxoglutarate + CO2 + NADPH + H+ [Morgunov 2004]; isocitrate + NAD+ <=> 2-oxoglutarate + CO2 + NADH + H+ (low activity with mutant enzyme R322D, no activity with the wild-type enzyme) [Li 2013]
Cofactors in Yarrowia lipolytica: NADP+ (dependent on) [Morgunov 2004]; enzyme YlIDP is absolutely dependent on NADP+ and shows no NAD-dependent activity [Li 2013]; NADP+ [Li 2013]; NADPH [Li 2013]
Metals and ions in Yarrowia lipolytica: Mg2+ [Morgunov 2004]; Co2+ (activates to 43% of the activity with Mg2+) [Li 2013]; Li+ (activates to 24% of the activity with Mg2+) [Li 2013]; Mg2+ (most favorable cofactor) [Li 2013]; Mn2+ (activates to 60% of the activity with Mg2+) [Li 2013]; the enzyme is absolutely divalent cation dependent, no or poor activation by Ca2+, Zn2+, K+, Na+, and Rb+ [Li 2013]; Ni2+ (activates to 10% of the activity with Mg2+) [Li 2013]
KM in Yarrowia lipolytica: kinetic analysis [Li 2013]; 0.031 mM for NADP+ (pH 7.5, 25°C, recombinant enzyme, with Mg2+) [Li 2013]; 0.058 mM for NADP+ (pH 7.5, 25°C, recombinant enzyme, with Mg2+) [Li 2013]; 0.059 mM for isocitrate (pH 7.5, 25°C, recombinant enzyme, with Mg2+) [Li 2013]; 0.12 mM for isocitrate (pH 7.5, 25°C, recombinant enzyme, with Mn2+) [Li 2013]; 47 mM for NAD+ (pH 7.5, 25°C, recombinant enzyme mutant R322D) [Li 2013]
kcat in Yarrowia lipolytica: 0.38 s-1 for NAD+ (pH 8.5, 55°C, recombinant mutant R322D) [Li 2013]; 4.24 s-1 for NADP+ (pH 7.5, 25°C, recombinant mutant R322D, with Mg2+) [Li 2013]; 72 s-1 for NADP+ (pH 7.5, 25°C, recombinant wild-type enzyme, with Mg2+) [Li 2013]
kcat/KM in Yarrowia lipolytica: 1.75 mM-1 s-1 for NADP+ (pH 7.5, 25°C, recombinant mutant R322D, with Mg2+) [Li 2013]; 1220 mM-1 s-1 for NADP+ (pH 7.5, 25°C, recombinant wild-type enzyme, with Mg2+) [Li 2013]
Specific activity in Yarrowia lipolytica: 0.24 µmol/min/mg (enzyme extract of cells in stationary growth phase) [Morgunov 2004]; 0.26 µmol/min/mg (enzyme extract of cells in growth phase with acid synthesis) [Morgunov 2004]; 0.3 µmol/min/mg (enzyme extract of cells in exponential growth phase) [Morgunov 2004]
Function in Yarrowia lipolytica: evolution (phylogenetic analysis and evolutionary relationships between YlIDP and IDPs from other yeasts or yeast-related species) [Li 2013]
Variants in Yarrowia lipolytica: engineering the 2-oxoglutarate overproduction from raw glycerol by overexpression of the genes encoding NADP+-dependent isocitrate dehydrogenase and pyruvate carboxylase in Yarrowia lipolytica. Overexpression of NADP+-dependent isocitrate dehydrogenase IDP1 or simultaneous overexpression of IDP1 and pyruvate carboxylase gene PYC1 strongly increase the amount of secreted 2-oxoglutarate [Yovkova 2014]; R322D (site-directed mutagenesis, the mutant shows an 41fold higher Km for NADP+ than the wild-type enzyme, and it shows NAD+-dependent activity in contrast to the wild-type enzyme) [Li 2013]; R322D/H323I (site-directed mutagenesis, inactive mutant) [Li 2013]
Subunits in Yarrowia lipolytica: homodimer (2 * 45000, recombinant enzyme, SDS-PAGE) [Li 2013]
Molecular weight in Yarrowia lipolytica: 45000 Da (2 * 45000, recombinant enzyme, SDS-PAGE) [Li 2013]; 81300 Da (recombinant enzyme, gel filtration) [Li 2013]
pH optimum in Yarrowia lipolytica: 9 (assay at) [Morgunov 2004]; 8.5 (recombinant enzyme) [Li 2013]
Temperature optimum in Yarrowia lipolytica: 25 °C (assay at) [Morgunov 2004]; 55 °C (recombinant enzyme) [Li 2013]
Thermal stability in Yarrowia lipolytica: 45-55 °C (purified recombinant enzyme, stable up to 45°C, enzyme activity drops quickly above this temperature, incubation at 50°C for 20 min causes a 40% loss of activity, while incubation at 55°C almost inactivates the enzyme) [Li 2013]
Cloning in Yarrowia lipolytica: gene IDP1, overexpression in Yarrowia lipolytica strain H355A, and coexpression with pyruvate carboxylase gene PYC1 [Yovkova 2014]; idh2, DNA and amino acid sequence determination and anaysis, phylogenetic analysis, overexpression of His6-tagged wild-type and mutant enzymes in Escherichia coli strain Rosetta (DE3) [Li 2013]
Purification in Yarrowia lipolytica: recombinant His6-tagged wild-type and mutant enzymes from Escherichia coli strain Rosetta (DE3) b metal affinity chromatography [Li 2013]
Names used in Yarrowia lipolytica: NADP+-dependent isocitrate dehydrogenase [Morgunov 2004, Yovkova 2014]; IDP1 [Yovkova 2014]; NADP+-specific isocitrate dehydrogenase [Li 2013]; YlIDP [Li 2013]

Protein in Archaeoglobus fulgidus: icd (O29610) [Steen 1997, Stokke 2007b]; studied in [Vornolt 1995]
Natural substrates and products in Archaeoglobus fulgidus: isocitrate + NADP+ -> 2-oxoglutarate + NADPH + H+ + CO2 [Steen 1997]
Substrates and products in Archaeoglobus fulgidus: isocitrate + NAD+ <=> 2-oxoglutarate + CO2 + NADH + H+ [Steen 1997]; isocitrate + NADP+ -> 2-oxoglutarate + CO2 + NADPH + H+ [Stokke 2007b]
Cofactors in Archaeoglobus fulgidus: NAD+ [Steen 1997]; NADP+ [Steen 1997]
Metals and ions in Archaeoglobus fulgidus: Mg2+ (absolute requirement for divalent cations) [Steen 1997]; Mn2+ (absolute requirement for divalent cations) [Steen 1997]; Zn2+ (a zinc ion is tightly bound to Asp301, Asp305, Asp277 in the active site of subunit A and subunit B) [Stokke 2007b]
KM in Archaeoglobus fulgidus: 0.03 mM for NADP+ [Steen 1997]; 0.118 mM for D,L-isocitrate [Steen 1997]; 5.4 mM for NAD+ [Steen 1997]; Km-values of wild-type and chimeric enzymes [Stokke 2007b]; 0.0165 mM for NADP+ (60°C, pH 8.0) [Stokke 2007b]; 0.332 mM for isocitrate (60°C, pH 8.0) [Stokke 2007b]
kcat in Archaeoglobus fulgidus: turnover numbers of wild-type and chimeric enzymes [Stokke 2007b]; 219 s-1 for NADP+ (60°C, pH 8.0) [Stokke 2007b]; 255 s-1 for isocitrate (60°C, pH 8.0) [Stokke 2007b]
kcat/KM in Archaeoglobus fulgidus: turnover numbers of wild-type and chimeric enzymes [Stokke 2007b]; 700 mM-1 s-1 for isocitrate (60°C, pH 8.0) [Stokke 2007b]; 13300 mM-1 s-1 for NADP+ (60°C, pH 8.0) [Stokke 2007b]
Specific activity in Archaeoglobus fulgidus: 141 µmol/min/mg [Steen 1997]; 0.04 µmol/min/mg (pH 7.5, 65°C, cell extract) [Vornolt 1995]
Source tissue in Archaeoglobus fulgidus: culture condition:H2/sulfate-grown cell [Vornolt 1995]
Subunits in Archaeoglobus fulgidus: dimer (alpha2, 2 * 42000, SDS-PAGE) [Steen 1997]
Molecular weight in Archaeoglobus fulgidus: 42000 Da (alpha2, 2 * 42000, SDS-PAGE) [Steen 1997]; 80000 Da (gel filtration) [Steen 1997]; 45800 Da [Stokke 2007b]
pH optimum in Archaeoglobus fulgidus: 8.6 [Steen 1997]; 7.5 (assay at) [Vornolt 1995]; 8 (assay at) [Stokke 2007b]
Temperature optimum in Archaeoglobus fulgidus: 90 °C [Steen 1997]; 65 °C (assay at) [Vornolt 1995]; 60 °C (assay at) [Stokke 2007b]; 90 °C (about) [Stokke 2007b]
Thermal stability in Archaeoglobus fulgidus: 90 °C (half life of 22 min in 50 mM tricine-KOH buffer, pH 8) [Steen 1997]; thermal stability of wild-type and chimeric enzymes [Stokke 2007b]; 65 °C (t1/2: 167 min) [Stokke 2007b]; 70 °C (t1/2: 106 min) [Stokke 2007b]
Storage in Archaeoglobus fulgidus: 4°C, several months, under oxic conditions [Steen 1997]
Crystal structure in Archaeoglobus fulgidus: hanging drop vapour diffusion technique with reservoir solution consisting of 0.6 M ZnSO4 and 0.1 M Na cacodylate, pH 6.3 [Stokke 2007b]
Names used in Archaeoglobus fulgidus: AfIDH [Stokke 2007b]

Protein in Xylella fastidiosa: studied in [Lv 2018]
Natural substrates and products in Xylella fastidiosa: isocitrate + NADP+ -> 2-oxoglutarate + CO2 + NADPH + H+ [Lv 2018]
Substrates and products in Xylella fastidiosa: isocitrate + NAD+ -> 2-oxoglutarate + CO2 + NADH + H+ [Lv 2018]
Cofactors in Xylella fastidiosa: NADP+ (the enzyme shows 13800fold preferences for NADP+ over NAD+) [Lv 2018]
Metals and ions in Xylella fastidiosa: Mn2+ (Mn2+ is the most favored divalent cation. Mn2+ can be partly replaced by Mg2+ (17.6% activity). 2 mM is used in assay conditions) [Lv 2018]
Inhibitors (-) in Xylella fastidiosa: Ca2+ (3.0% residual activity at 2 mM) [Lv 2018]; Co2+ (8.9% residual activity at 2 mM) [Lv 2018]; Cu2+ (complete inhibition at 2 mM) [Lv 2018]; K+ (3.9% residual activity at 2 mM) [Lv 2018]; Na+ (5.2% residual activity at 2 mM) [Lv 2018]; Ni2+ (3.8% residual activity at 2 mM) [Lv 2018]; Zn2+ (complete inhibition at 2 mM) [Lv 2018]
KM in Xylella fastidiosa: 0.001 mM for NAD+ (wild type enzyme, at pH 8.0 and 25°C) [Lv 2018]; 0.959 mM for NAD+ (mutant enzyme K589T/H590L/R601L, at pH 8.0 and 25°C) [Lv 2018]; 1.506 mM for NAD+ (mutant enzyme H590L/R601L, at pH 8.0 and 25°C) [Lv 2018]; 2.455 mM for NAD+ (wild type enzyme, at pH 8.0 and 25°C) [Lv 2018]; 2.695 mM for NAD+ (mutant enzyme H590L/R601L, at pH 8.0 and 25°C) [Lv 2018]; 5.534 mM for NAD+ (mutant enzyme K589T/H590L/R601L, at pH 8.0 and 25°C) [Lv 2018]
kcat in Xylella fastidiosa: 8.9 s-1 for NAD+ (mutant enzyme K589T/H590L/R601L, at pH 8.0 and 25°C) [Lv 2018]; 16.7 s-1 for NAD+ (wild type enzyme, at pH 8.0 and 25°C) [Lv 2018]; 30.8 s-1 for NAD+ (mutant enzyme H590L/R601L, at pH 8.0 and 25°C) [Lv 2018]; 56.1 s-1 for NAD+ (mutant enzyme K589T/H590L/R601L, at pH 8.0 and 25°C) [Lv 2018]; 62.4 s-1 for NAD+ (mutant enzyme H590L/R601L, at pH 8.0 and 25°C) [Lv 2018]; 96.5 s-1 for NAD+ (wild type enzyme, at pH 8.0 and 25°C) [Lv 2018]
kcat/KM in Xylella fastidiosa: 7 mM-1 s-1 for NAD+ (wild type enzyme, at pH 8.0 and 25°C) [Lv 2018]; 9 mM-1 s-1 for NAD+ (mutant enzyme K589T/H590L/R601L, at pH 8.0 and 25°C) [Lv 2018]; 10 mM-1 s-1 for NAD+ (mutant enzyme K589T/H590L/R601L, at pH 8.0 and 25°C) [Lv 2018]; 20 mM-1 s-1 for NAD+ (mutant enzyme H590L/R601L, at pH 8.0 and 25°C) [Lv 2018]; 23 mM-1 s-1 for NAD+ (mutant enzyme H590L/R601L, at pH 8.0 and 25°C) [Lv 2018]; 96500 mM-1 s-1 for NAD+ (wild type enzyme, at pH 8.0 and 25°C) [Lv 2018]
Specific activity in Xylella fastidiosa: 7.4 µmol/min/mg (with NAD+ as cosubstrate, at pH 8.0 and 25°C) [Lv 2018]; 73.2 µmol/min/mg (with NADP+ as cosubstrate, at pH 8.0 and 25°C) [Lv 2018]
Variants in Xylella fastidiosa: H590L/R601L (the mutations greatly reduce the affinity for NADP+, but fail to improve the ability to use NAD+ so the mutant has similar affinities to NADP+ and NAD+) [Lv 2018]; K589T/H590L/R601L (the mutations greatly reduce the affinity for NADP+, but fail to improve the ability to use NAD+ so the mutant has similar affinities to NADP+ and NAD+) [Lv 2018]
Subunits in Xylella fastidiosa: monomer (1 * 80000, SDS-PAGE) [Lv 2018]
Molecular weight in Xylella fastidiosa: 82400 Da (MALDI-TOF mass spectrometry) [Lv 2018]
pH optimum in Xylella fastidiosa: 7.8 (in the presence of Mn2+) [Lv 2018]
Temperature optimum in Xylella fastidiosa: 50 °C [Lv 2018]
Thermal stability in Xylella fastidiosa: 35-42 °C (the enzyme is stable below 35°C, but its activity decreases rapidly above 35°C. The enzyme is almost inactivated after incubation at 42.5°C for 20 min) [Lv 2018]
Cloning in Xylella fastidiosa: expressed in Escherichia coli Rosetta(DE3) cells [Lv 2018]
Purification in Xylella fastidiosa: metal affinity resin column chromatography [Lv 2018]
Names used in Xylella fastidiosa: NADP+-dependent IDH [Lv 2018]; NADPH-IDH [Lv 2018]

Protein in Bifidobacterium longum subsp. infantis: B7GQR3 [Huang 2016]
Natural substrates and products in Bifidobacterium longum subsp. infantis: isocitrate + NADP+ <=> 2-oxoglutarate + CO2 + NADPH + H+ [Huang 2016]
Substrates and products in Bifidobacterium longum subsp. infantis: isocitrate + NAD+ <=> 2-oxoglutarate + CO2 + NADH + H+ (engineered enzyme mutant D253A/S257K/K260Q/R314D/H315I/T327A, cf. EC 1.1.1.41) [Huang 2016]
Cofactors in Bifidobacterium longum subsp. infantis: the enzyme shows a 567 and 193fold preference for NADP+ over NAD+ in the presence of Mg2+ and Mn2+, respectively. The coenzyme specificity of BlIDH can be completely reversed from NADP+ to NAD+ by a factor of 2387 by replacing six residues by rational mutagenesis [Huang 2016]; NADP+ [Huang 2016]; NADPH [Huang 2016]
Metals and ions in Bifidobacterium longum subsp. infantis: Co2+ (14.3% activity compared to Mn2+) [Huang 2016]; Mg2+ (69.2% activity compared to Mn2+) [Huang 2016]; Mn2+ (best activating cation) [Huang 2016]; the enzyme is dependent on divalent cations, overview. No activity with Zn2+, Cu2+, Ca2+, and Li+,very low activity with K+, Na+, Ni2+, and Rb+ [Huang 2016]
KM in Bifidobacterium longum subsp. infantis: kinetics analysis, overview [Huang 2016]; 0.01945 mM for NADP+ (pH 8.0, 25°C, recombinant wild-type enzyme) [Huang 2016]; 0.13 mM for NAD+ (pH 8.0, 25°C, recombinant mutant D253A/S257K/K260Q/R314D/H315I/T327A) [Huang 2016]; 0.324 mM for NADP+ (pH 8.0, 25°C, recombinant mutant D253A/S257K/K260Q/R314D/H315I/T327A) [Huang 2016]; 3.58 mM for NAD+ (pH 8.0, 25°C, recombinant wild-type enzyme) [Huang 2016]
kcat in Bifidobacterium longum subsp. infantis: 0.307 s-1 for NADP+ (pH 8.0, 25°C, recombinant mutant D253A/S257K/K260Q/R314D/H315I/T327A) [Huang 2016]; 0.518 s-1 for NAD+ (pH 8.0, 25°C, recombinant mutant D253A/S257K/K260Q/R314D/H315I/T327A) [Huang 2016]; 11.7 s-1 for NAD+ (pH 8.0, 25°C, recombinant wild-type enzyme) [Huang 2016]; 36.4 s-1 for NADP+ (pH 8.0, 25°C, recombinant wild-type enzyme) [Huang 2016]
kcat/KM in Bifidobacterium longum subsp. infantis: 0.95 mM-1 s-1 for NAD+ (pH 8.0, 25°C, recombinant mutant D253A/S257K/K260Q/R314D/H315I/T327A) [Huang 2016]; 3 mM-1 s-1 for NAD+ (pH 8.0, 25°C, recombinant wild-type enzyme) [Huang 2016]; 4 mM-1 s-1 for NAD+ (pH 8.0, 25°C, recombinant mutant D253A/S257K/K260Q/R314D/H315I/T327A) [Huang 2016]; 1870 mM-1 s-1 for NAD+ (pH 8.0, 25°C, recombinant wild-type enzyme) [Huang 2016]
Function in Bifidobacterium longum subsp. infantis: evolution (based on the phylogenetic analysis, IDHs can be divided into three subfamilies: Type I IDHs, Type II IDHs and monomeric IDHs. The enzyme BlIDH from Bifidobacterium longum belongs to the type II subfamily. NAD+ use is an ancestral trait and NADP+ use by bacterial IDHs arose on or about the time that eukaryotic mitochondria first appeared, some 3.5 billion years ago) [Huang 2016]; physiological function (NADP+-dependent IDH generates NADPH, which provides the reducing power for biosynthesis, maintains the redox state of the cell, and takes part in CO2 assimilation) [Huang 2016]
Variants in Bifidobacterium longum subsp. infantis: D253A/S257K/K260Q/R314D/H315I/T327A (site-directed mutagenesis, the mutant shows a witch in cofactor specificity from NADP+ to NAD+) [Huang 2016]; the coenzyme specificity of BlIDH can be completely reversed from NADP+ to NAD+ by a factor of 2387 by replacing six residues. The loss in NADP+-dependent activity might result from the removal of favorable interactions between Arg314 or His315 and the 2'-phosphate group [Huang 2016]; R314D (site-directed mutagenesis) [Huang 2016]; R314D/H315I/T327A (site-directed mutagenesis) [Huang 2016]
Subunits in Bifidobacterium longum subsp. infantis: homodimer (2 * 45000, recombinant His6-tagged enzyme, SDS-PAGE) [Huang 2016]
Molecular weight in Bifidobacterium longum subsp. infantis: 45000 Da [Huang 2016]; 83000 Da (recombinant His6-tagged enzyme, gel filtration) [Huang 2016]
pH optimum in Bifidobacterium longum subsp. infantis: 7.5 (with Mn2+) [Huang 2016]; 8 (with Mg2+) [Huang 2016]
Temperature optimum in Bifidobacterium longum subsp. infantis: 60 °C (with Mn2+) [Huang 2016]; 65 °C (with Mg2+) [Huang 2016]
Thermal stability in Bifidobacterium longum subsp. infantis: 45 °C (enzyme BlIDH retains 50% of maximal activity after incubation at 45°C for 20 min with either Mn2+ or Mg2+) [Huang 2016]
Cloning in Bifidobacterium longum subsp. infantis: gene icd, phylogenetic analysis, recombinant expression of His6-tagged enzyme in Escherichia coli strain Rosetta (DE3) [Huang 2016]
Purification in Bifidobacterium longum subsp. infantis: recombinant His6-tagged enzyme from Escherichia coli strain Rosetta (DE3) by Co2+ affinity chromatography [Huang 2016]
Names used in Bifidobacterium longum subsp. infantis: ICD [Huang 2016]; NADP+-dependent IDH [Huang 2016]; NADP-IDH [Huang 2016]

Protein in Fomitopsis palustris: studied in [Yoon 2003]
Natural substrates and products in Fomitopsis palustris: isocitrate + NADP+ -> 2-oxoglutarate + CO2 + NADPH + H+ (key enzyme of the tricarboxylic acid cycle) [Yoon 2003]
Substrates and products in Fomitopsis palustris: DL-isocitrate + NADP+ -> 2-oxoglutarate + CO2 + NADPH [Yoon 2003]
Cofactors in Fomitopsis palustris: NADP+ [Yoon 2003]
Metals and ions in Fomitopsis palustris: Co2+ (can substitute for Mg2+ by 25%) [Yoon 2003]; Mg2+ (required for activity) [Yoon 2003]; Mn2+ (can substitute for Mg2+ by 90%) [Yoon 2003]; K+ cannot substitute for Mg2+ [Yoon 2003]; Na+ (can substitute for Mg2+ by 20%) [Yoon 2003]
Inhibitors (-) in Fomitopsis palustris: 2-oxoglutarate (92% inhibition at 5 mM) [Yoon 2003]; ADP (15% inhibition at 2 mM) [Yoon 2003]; ATP (10% inhibition at 2 mM) [Yoon 2003]; Ca2+ (in presence of 5 mM Mg2+ 6% of maximal activity is remaining) [Yoon 2003]; Cd2+ (complete inhibition at 5 mM in presence of 5 mM Mg2+) [Yoon 2003]; cis-aconitate (35% inhibition at 5 mM) [Yoon 2003]; citrate (30% inhibition at 1 mM and 5 mM) [Yoon 2003]; Co2+ (92% inhibition in presence of 5 mM Mg2+) [Yoon 2003]; Cu2+ (enzyme is completely inhibited at 5 mM in presence of 5 mM Mg2+, organism is a copper-tolerant basidiomycete) [Yoon 2003]; glyoxylate (18% inhibition at 5 mM, mixed type inhibition together with oxaloacetate, completely at 5 mM each) [Yoon 2003]; Itaconate (18% inhibition at 5 mM) [Yoon 2003]; AMP is a no inhibitor, no inhibition by glutamate, pyruvate and succinate [Yoon 2003]; oxalate (18% inhibition at 5 mM) [Yoon 2003]; oxaloacetate (41% inhibition at 5 mM, mixed type inhibition together with glyoxylate, completely at 5 mM each) [Yoon 2003]; Zn2+ (complete inhibition at 5 mM in presence of 5 mM Mg2+) [Yoon 2003]
Ki in Fomitopsis palustris: 0.127 mM for 2-oxoglutarate (pH 9.0, 30°C) [Yoon 2003]
KM in Fomitopsis palustris: 0.0029 mM for NADP+ (pH 9.0, 30°C) [Yoon 2003]; 0.0127 mM for isocitrate (pH 9.0, 30°C) [Yoon 2003]; 0.0239 mM for Mg2+ (pH 9.0, 30°C) [Yoon 2003]
Specific activity in Fomitopsis palustris: 75 µmol/min/mg (purified enzyme) [Yoon 2003]
Localisation in Fomitopsis palustris: cytosol [Yoon 2003]
Source tissue in Fomitopsis palustris: mycelium [Yoon 2003]
Subunits in Fomitopsis palustris: dimer (2 * 55000, SDS-PAGE) [Yoon 2003]
Molecular weight in Fomitopsis palustris: 55000 Da (2 * 55000, SDS-PAGE) [Yoon 2003]; 115000 Da (gel filtration) [Yoon 2003]
pH optimum in Fomitopsis palustris: 9 [Yoon 2003]
Temperature optimum in Fomitopsis palustris: 30 °C [Yoon 2003]
Stability in Fomitopsis palustris: Mg2+ stabilizes the enzyme during purification [Yoon 2003]
Purification in Fomitopsis palustris: 672fold to homogeneity [Yoon 2003]
Names used in Fomitopsis palustris: NADP-dependent isocitrate dehydrogenase [Yoon 2003]; NADP-IDH [Yoon 2003]

Protein in Methanococcoides methylutens: MCMEM_1609 (A0A0E3SSZ6) [Wang 2020]
Natural substrates and products in Methanococcoides methylutens: isocitrate + NADP+ -> 2-oxoglutarate + CO2 + NADPH + H+ [Wang 2020]
Substrates and products in Methanococcoides methylutens: isocitrate + NAD+ -> 2-oxoglutarate + CO2 + NADH + H+ (the reaction is catalyzed by mutant enzymes H590L/R601D/R650S and H590L/R601D) [Wang 2020]; the enzyme is highly specific to NADP+ and cannot utilize NAD+ [Wang 2020]
Cofactors in Methanococcoides methylutens: NADP+ (the enzyme is highly specific for NADP+) [Wang 2020]
Metals and ions in Methanococcoides methylutens: Mg2+ (Mg2+ can partially replace the activation of Mn2+ (40.3%). 2 mM used in assay conditions) [Wang 2020]; Mn2+ (Mn2+ is the most favored cation, 2 mM used in assay conditions) [Wang 2020]; Ni2+, Co2+, Na+, K+ and Li+ have almost no effect on the activity of the enzyme when assayed in the presence of Mn2+ [Wang 2020]
Inhibitors (-) in Methanococcoides methylutens: Ca2+ (in the presence of Mn2+, Ca2+ strongly inhibits the activity of the enzyme (28.52% residual activity)) [Wang 2020]; Zn2+ (in the presence of Mn2+, Zn2+ strongly inhibits the activity of the enzyme (42.59% residual activity)) [Wang 2020]
KM in Methanococcoides methylutens: 0.0168 mM for NADP+ (wild type enzyme, in the presence of Mn2+, at pH 8.2 and 45°C) [Wang 2020]; 0.4868 mM for NADP+ (mutant enzyme H590L/R601D, in the presence of Mn2+, at pH 8.2 and 45°C) [Wang 2020]; 2.62 mM for NAD+ (mutant enzyme H590L/R601D, in the presence of Mn2+, at pH 8.2 and 45°C) [Wang 2020]; 3.474 mM for NAD+ (mutant enzyme H590L/R601D/R650S, in the presence of Mn2+, at pH 8.2 and 45°C) [Wang 2020]; 10.457 mM for NADP+ (mutant enzyme H590L/R601D/R650S, in the presence of Mn2+, at pH 8.2 and 45°C) [Wang 2020]
kcat in Methanococcoides methylutens: 52.3 s-1 for NAD+ (mutant enzyme H590L/R601D, in the presence of Mn2+, at pH 8.2 and 45°C) [Wang 2020]; 53.1 s-1 for NADP+ (mutant enzyme H590L/R601D, in the presence of Mn2+, at pH 8.2 and 45°C) [Wang 2020]; 55.5 s-1 for NADP+ (wild type enzyme, in the presence of Mn2+, at pH 8.2 and 45°C) [Wang 2020]; 57.9 s-1 for NADP+ (mutant enzyme H590L/R601D/R650S, in the presence of Mn2+, at pH 8.2 and 45°C) [Wang 2020]; 113.9 s-1 for NAD+ (mutant enzyme H590L/R601D/R650S, in the presence of Mn2+, at pH 8.2 and 45°C) [Wang 2020]
kcat/KM in Methanococcoides methylutens: 0.00553 mM-1 s-1 for NADP+ (mutant enzyme H590L/R601D/R650S, in the presence of Mn2+, at pH 8.2 and 45°C) [Wang 2020]; 0.01996 mM-1 s-1 for NAD+ (mutant enzyme H590L/R601D, in the presence of Mn2+, at pH 8.2 and 45°C) [Wang 2020]; 0.03278 mM-1 s-1 for NAD+ (mutant enzyme H590L/R601D/R650S, in the presence of Mn2+, at pH 8.2 and 45°C) [Wang 2020]; 0.109 mM-1 s-1 for NADP+ (mutant enzyme H590L/R601D, in the presence of Mn2+, at pH 8.2 and 45°C) [Wang 2020]; 3.303 mM-1 s-1 for NADP+ (wild type enzyme, in the presence of Mn2+, at pH 8.2 and 45°C) [Wang 2020]
Variants in Methanococcoides methylutens: H590L/R601D (the mutant with strongly decreased activity wit NADP+ compared to the wild type enzyme displays a 0.183fold preference for NAD+ over NADP+) [Wang 2020]; H590L/R601D/R650S (the mutant with severely decreased activity with NADP+ compared to the wild type enzyme displays a 5.93fold preference for NAD+ over NADP+) [Wang 2020]
Subunits in Methanococcoides methylutens: monomer (1 * 80000, SDS-PAGE) [Wang 2020]; monomer (1 * 81000, calculated from amino acid sequence) [Wang 2020]
pH optimum in Methanococcoides methylutens: 8.2 (with Mn2+) [Wang 2020]; 8.5 (with Mg2+) [Wang 2020]
Temperature optimum in Methanococcoides methylutens: 45 °C (with Mn2+) [Wang 2020]; 50 °C (with Mg2+) [Wang 2020]
Thermal stability in Methanococcoides methylutens: 35-39 °C (the enzyme is stable below 35°C. The enzyme sustains 50% activity after incubation at 39°C for 20 min with Mn2+ and 38°C with Mg2+) [Wang 2020]
Cloning in Methanococcoides methylutens: expressed in Escherichia coli Rosetta (DE3) cells [Wang 2020]
Purification in Methanococcoides methylutens: Co2+ affinity resin column chromatography [Wang 2020]
Names used in Methanococcoides methylutens: IDH [Wang 2020]

Protein in Zea mays: studied in [Curry 1976, Pinheiro de Carvalho 2003]; B4FLJ3 [Yuan 2015]
Natural substrates and products in Zea mays: isocitrate + NADP+ -> 2-oxoglutarate + NADPH + H+ + CO2 [Curry 1976]; isocitrate + NADP+ -> 2-oxoglutarate + CO2 + NADPH + H+ [Pinheiro de Carvalho 2003]; isocitrate + NADP+ <=> oxalosuccinate + NADPH + H+ [Yuan 2015]
Cofactors in Zea mays: NADP+ (specific for) [Pinheiro de Carvalho 2003]; NADP+ (dependent on) [Yuan 2015]; NADPH (dependent on) [Yuan 2015]
Activators (+) in Zea mays: glutamate [Pinheiro de Carvalho 2003]; enzyme is not affected by gamma-aminobutyric acid and succinate [Pinheiro de Carvalho 2003]; succinic acid [Pinheiro de Carvalho 2003]
Inhibitors (-) in Zea mays: enzyme is not affected by gamma-aminobutyric acid and succinate [Pinheiro de Carvalho 2003]
KM in Zea mays: 0.0017 mM for D,L-isocitrate (isozyme 2) [Curry 1976]; 0.003 mM for NADP+ (isozyme 2) [Curry 1976]; 0.0031 mM for D,L-isocitrate (isozyme 1) [Curry 1976]; 0.0063 mM for NADP+ (isozyme 1) [Curry 1976]
Specific activity in Zea mays: 33.5 µmol/min/mg [Curry 1976]; 34.6 µmol/min/mg (purified enzyme) [Pinheiro de Carvalho 2003]
Function in Zea mays: metabolism (the enzyme catalyzes an essential rate-limiting step in the citric acid cycle) [Yuan 2015]
Expression in Zea mays: up-regulated (the enzyme is induced by drought and salt stress both in transcription and protein levels) [Yuan 2015]
Localisation in Zea mays: mitochondrion [Curry 1976]; cytosol [Pinheiro de Carvalho 2003, Yuan 2015]
Source tissue in Zea mays: seed [Curry 1976]; scutellum [Pinheiro de Carvalho 2003]; embryo [Yuan 2015]; root [Yuan 2015]
Molecular weight in Zea mays: 81000-83000 Da (gel filtration) [Curry 1976]
pH optimum in Zea mays: 7.4 [Curry 1976]
Temperature optimum in Zea mays: 25 °C (assay at) [Pinheiro de Carvalho 2003]
Stability in Zea mays: instable in solutions of low ionic strength, stabilization by ammonium sulfate [Curry 1976]
Cloning in Zea mays: gene ZmIDH2, DNA and amino acid sequence determination and analysis, sequence comparisons, semi-quantitative RT-PCR expression analysis [Yuan 2015]
Renaturation in Zea mays: overnight dialysis against guanidine-HCl, GDP buffer [Curry 1976]
Names used in Zea mays: NADP-ICDH [Pinheiro de Carvalho 2003]; NADP-specific isocitrate dehydrogenase [Pinheiro de Carvalho 2003]; IDH2 [Yuan 2015]; NADP+-dependent isocitrate dehydrogenase [Yuan 2015]

References:
[Curry 1976] Curry, R.A.; Ting, I.P. Purification, properties, and kinetic observations on the isoenzymes of NADP isocitrate dehydrogenase of maize (1976), Arch. Biochem. Biophys., 176, 501-509.
[Steen 1997] Steen, I.H.; Lien.T.; Birkeland, N-K. Biochemical and phylogenetic characterization of isocitrate dehydrogenase from a hyperthermophilic archaeon, Archaeoglobus fulgidus (1997), Arch. MIcrobiol., 168, 412-420.
[Morgunov 2004] Morgunov, I.G.; Solodovnikova, N.Y.; Sharyshev, A.A.; Kamzolova, S.V.; Finogenova, T.V. Regulation of NAD(+)-dependent isocitrate dehydrogenase in the citrate producing yeast Yarrowia lipolytica (2004), Biochemistry, 69, 1391-1398.
[Pinheiro de Carvalho 2003] Pinheiro de Carvalho, M.A.A.; Popova, T.N.; Dos Santos, T.M.M.; Zherebtsov, N.A. Effect of metabolites of gamma-aminobutyric shunt on activities of NAD- and NADP-isocitrate dehydrogenases and aconitate hydratase from higher plants (2003), Biol. Bull., 30, 236-242.
[Yoon 2003] Yoon, J.J.; Hattori, T.; Shimada, M. Purification and characterization of NADP-linked isocitrate dehydrogenase from the copper-tolerant wood-rotting basidiomycete Fomitopsis palustris (2003), Biosci. Biotechnol. Biochem., 67, 114-120.
[Kanao 2002] Kanao, T.; Kawamura, M.; Fukui, T.; Atomi, H.; Imanaka, T. Characterization of isocitrate dehydrogenase from the green sulfur bacterium Chlorobium limicola. A carbon dioxide-fixing enzyme in the reductive tricarboxylic acid cycle (2002), Eur. J. Biochem., 269, 1926-1931.
[Lebedeva 2002] Lebedeva, N.V.; Malinina, N.V.; Ivanovsky, R.N. A comparative study of the isocitrate dehydrogenases of Chlorobium limicola forma thiosulfatophilum and Rhodopseudomonas palustris (2002), Microbiology, 71, 657-662.
[Vornolt 1995] Vornolt, J.; Kunow, J.; Stetter, K.; Thauer, R. Enzymes and coenzymes of the carbon monoxide dehydrogenase pathway for autotrophic CO2 fixation in Archaeoglobus lithotrophicus and the lack of carbon monoxide dehydrogenase in the heterotrophic A. profundus (1995), Arch. Microbiol., 163, 112-118.
[Stokke 2007b] Stokke, R.; Karlstroem, M.; Yang, N.; Leiros, I.; Ladenstein, R.; Birkeland, N.K.; Steen, I.H. Thermal stability of isocitrate dehydrogenase from Archaeoglobus fulgidus studied by crystal structure analysis and engineering of chimers (2007), Extremophiles, 11, 481-493.
[Yovkova 2014] Yovkova, V.; Otto, C.; Aurich, A.; Mauersberger, S.; Barth, G. Engineering the alpha-ketoglutarate overproduction from raw glycerol by overexpression of the genes encoding NADP(+)-dependent isocitrate dehydrogenase and pyruvate carboxylase in Yarrowia lipolytica (2014), Appl. Microbiol. Biotechnol., 98, 2003-2013.
[Li 2013] Li, X.; Wang, P.; Ge, Y.; Wang, W.; Abbas, A.; Zhu, G. NADP+-specific isocitrate dehydrogenase from oleaginous yeast Yarrowia lipolytica CLIB122: biochemical characterization and coenzyme sites evaluation (2013), Appl. Biochem. Biotechnol., 171, 403-416.
[Huang 2016] Huang, S.; Cheng, H.; Wang, P.; Zhu, G. Biochemical characterization and complete conversion of coenzyme specificity of isocitrate dehydrogenase from bifidobacterium longum (2016), Int. J. Mol. Sci., 17, 296.
[Yuan 2015] Yuan, J.; Song, J.; Weng, Q.; Ma, H.; Wang, L.; Liu, Y. Cloning and character analysis of NADP+-dependent isocitrate dehydrogenase gene in maize (2015), Plant Physiol. J., 51, 481-487.
[Lv 2018] Lv, P.; Tang, W.; Wang, P.; Cao, Z.; Zhu, G. Enzymatic characterization and functional implication of two structurally different isocitrate dehydrogenases from Xylella fastidiosa (2018), Biotechnol. Appl. Biochem., 65, 230-237 .
[Wang 2020] Wang, P.; Wang, Y.; Guo, X.; Huang, S.; Zhu, G. Biochemical and phylogenetic characterization of a monomeric isocitrate dehydrogenase from a marine methanogenic archaeon Methanococcoides methylutens (2020), Extremophiles, 24, 319-328 .